Organism: Homo sapiens
Source: Lambert2018, tfcat annot

Members (180):
1. AHR, AR, ARNT, ATF5, ATF7, CDX1, CLOCK, CREB3L1, CREB3L4, CUX1, CUX2, DLX2, DLX4, DLX5, DMBX1, DMTF1, E2F1, E2F2, E2F6, EGR2, EGR4, EHF, ELK3, ELK4, ERF, ESR1, ETS2, ETV1, ETV3, ETV5, FOS, FOXA1, FOXA2, FOXC1, FOXD1, FOXD3, FOXD4L5, FOXF1, FOXF2, FOXG1, FOXJ2, FOXL1, FOXP1, FOXP3, FOXP4, FOXQ1, GATA3, GBX2, GCM1, GFI1
2. GRHL1, GTF2I, HAND1, HES2, HIVEP2, HLF, HMX2, HNF1A, HNF1B, HNF4A, HOXA11, HOXA2, HOXA3, HOXB1, HOXB4, HOXB5, HOXB7, HOXC4, HOXD13, HOXD4, HOXD9, HSF1, IRF2, IRF9, KCNIP3, KLF10, KLF13, KLF5, LBX1, LHX3, MAX, MLX, MSX1, MXI1, MYC, MYOD1, MYOG, NANOGP8, NEUROG3, NFAT5, NFATC2, NFE2, NFKB2, NHLH2, NKX2-1, NKX2-6, NKX6-1, NPAS2, NPAS4, NR1D1
3. NR1H2, NR1I2, NR2C2, NR2E1, NR2F1, NR2F6, NR3C1, NR4A1, NRL, ONECUT1, ONECUT2, OVOL2, PAX5, PBX1, PGR, PHOX2B, PITX1, PKNOX1, POU2F1, POU2F2, POU4F1, POU4F3, POU5F1, PPARA, PRDM1, PRRX2, PTF1A, RARA, RBPJ, RBPJL, REL, REST, RFX2, RORA, RREB1, RUNX2, SATB1, SNAI2, SOX1, SOX18, SOX21, SOX3, SOX5, SOX6, SOX7, SOX9, SP1, SP3, SPIB, SPZ1
4. SREBF1, SRF, STAT3, STAT4, STAT5A, STAT5B, STAT6, TBX1, TBX3, TBX5, TBX6, TCF12, TCF7, TCF7L1, TEAD4, TEF, TFAP2E, TFDP1, TFE3, TLX2, TTF1, TWIST1, USF2, VSX1, VSX2, YY1, ZBTB17, ZBTB7B, ZNF148, ZSCAN21

Category: DNA Binding;DNA-Binding: sequence-specific;TF Gene